Pathway figure: Cytokine Receptors—Regulators of Antimycobacterial Immune Response
Paper: Cytokine Receptors—Regulators of Antimycobacterial Immune Response. Magdalena Druszczyńska, et al. Int J Mol Sci. 2022 Feb;23(3):1112. PMC8835057, F7
Automatic matches of the figure's words to Homo sapiens gene names (unchecked): JAK2, JAK1, STAT1

Caption: IFN-γR structure and signaling. IFN-γR consists of two β chains (IFN-γR2) and two α chains (IFN-γR1). The interaction of IFN-γ with IFN-γR activates the JAK1/JAK2 tyrosine kinases. The JAK-STAT pathway is activated, which stimulates the transcription of genes in the cell nucleus, leading to the production of cytokines.
